Arhgap1 (MGI:MGI:2445003)
GO-CAM causal activity model. Organism: Mus musculus.

Annotated activities:
- Arhgap1 has GTPase activator activity [sequence orthology: GO_REF:0000008]
- Arhgap1 acts causally upstream of or within regulation of GTPase activity [direct assay: PMID 10699171]
- Arhgap1 acts causally upstream of or within small GTPase-mediated signal transduction [sequence orthology: GO_REF:0000008]
- Arhgap1 has protein binding; input Ndel1 [physical interaction: PMID 18331715]
Other statements:
- Arhgap1 (located in cell leading edge) [direct assay: PMID 18331715]
- Arhgap1 (located in plasma membrane (part of macrophage; part of bone marrow)) [direct assay: PMID 15860730]
- Arhgap1 (located in ruffle (part of macrophage; part of bone marrow)) [direct assay: PMID 15860730]